Organism: Homo sapiens
Source: NetPath pathway

Members (92):
1. AKT1, ATF1, ATF2, BAD, BAX, BCL2, BCL2L1, BCL2L11, BMX, CBL, CDC42, CISH, CREB1, CRK, CRKL, CSF2RB, DNM1, DOK1, DOK2, FCER1G, FES, FOXO1, FOXO3, FYN, GAB1, GAB2, GATA1, GATA2, GRB2, GSK3A, GSK3B, HCK, HRAS, HSPB1, IL3, IL3RA, INPP5D, JAK1, JAK2, KCNIP3, KRAS, LCK, LYN, MAP2K1, MAPK1, MAPK14, MAPK3, MAPK8, MAPK9, MRAS
2. NFKB1, PAK1, PIK3CD, PIK3R1, PIK3R2, PILRB, PPP2CA, PPP3CA, PRKACA, PRKCA, PTK2, PTPN11, PTPN6, PTPRC, PXN, RAC1, RAC2, RAF1, RAP1A, RAPGEF1, RARA, RB1, RPS6KB2, RXRA, SHC1, SLC2A1, SOCS2, SOCS3, SOS1, SPI1, SRC, STAT1, STAT3, STAT5A, STAT5B, SYK, TEC, TYK2, VAV1, VCL, YWHAQ, YWHAZ

Category: Interleukin-3 (IL-3)